RXT3 (SGD:S000002234)
GO-CAM causal activity model. Organism: Saccharomyces cerevisiae S288C.

Annotated activities:
- RXT3 has no recorded molecular function [no data found: GO_REF:0000015]
- RXT3 acts in negative regulation of transcription by RNA polymerase I [mutant phenotype: PMID 19270272]
Other statements:
- RXT3 (located in nucleus) [high throughput direct assay: PMID 14562095]
- RXT3 (part of Rpd3L complex) [high throughput direct assay: PMID 19040720]
- RXT3 (part of Rpd3L-Expanded complex) [high throughput direct assay: PMID 19040720]